desethylterbuthylazine
Rattus norvegicus, Comparative Toxicogenomics Database, MeSH C000598075

Effects on cell and tissue processes:
- [bis(2-ethylhexyl) 2,3,4,5-tetrabromophthalate affects cellular metabolic process] which results in increased abundance of desethylterbuthylazine, in Serum (PMID 38969211)
